Organism: Pseudomonas paraeruginosa PA7
EC: 6.3.2.6
Copies in the complex: 3

Reactions catalysed:
5-amino-1-(5-phospho-D-ribosyl)imidazole-4-carboxylate + L-Aspartic acid + Adenosine triphosphate => SAICAR + Phosphate + Adenosine diphosphate + Hydrogen Ion

Enzyme or complex: phosphoribosylaminoimidazole-succinocarboxamide synthase (Phosphoribosylaminoimidazole-succinocarboxamide synthase, purC, UniProt A6V9K1)